Reaction: NADH + S-formylmycothiol + H(+) = formaldehyde + mycothiol + NAD(+)
Mass and charge balanced.

The same reaction in each source database:
- KEGG: Formaldehyde + Mycothiol + NAD+ <=> S-Formylmycothiol + NADH + H+
- SABIO-RK: NAD+ + Formaldehyde + Mycothiol = NADH + H+ + S-Formylmycothiol
- ModelSEED: NAD + Formaldehyde + Mycothiol = NADH + H+ + S-Formylmycothiol

Names: formaldehyde:NAD+ oxidoreductase (mycothiol-formylating); R05307; S-(hydroxymethyl)mycothiol dehydrogenase
EC numbers: 1.1.1.306 (S-(hydroxymethyl)mycothiol dehydrogenase); 1.2.1.-; 1.2.1.66 (Transferred entry: 1.1.1.306)
Source identifiers: KEGG R05307, SABIO-RK 4915, ModelSEED rxn03618
MetaNetX MNXR109469
